Exostosin glycosyltransferase family
Organism: Homo sapiens
Source: HGNC, mainclass

Members (5):
1. EXT1, EXT2, EXTL1, EXTL2, EXTL3